Reaction: CTP + MobA-M1-M2 <-> Enzyme-ligand complex (SABIO-RK)

Also curated for: Escherichia coli EC 2.7.7.77 molybdenum cofactor guanylyltransferase (PMID 21081498).